Pathway: L-threonine biosynthesis
Organism: Haloquadratum walsbyi (strain DSM 16790 / HBSQ001)

Class: Amino-acid biosynthesis

Sub-pathway: L-threonine from L-aspartate
Step 4 of 5: Homoserine kinase, gene thrB (HQ_3322A), UniProt Q18F42, EC 2.7.1.39
  L-homoserine + ATP = O-phospho-L-homoserine + ADP + H(+) [RHEA:13985]
  Location: Cytoplasm
  Function: Catalyzes the ATP-dependent phosphorylation of L-homoserine to L-homoserine phosphate.
  Evidence for the pathway: by sequence model
